Caption: Signaling cascades resulting in vegetative growth or asexual reproduction in A. nidulans. Signalling involves FluG (see ) and independently, two heterotrimeric G-protein complexes, both consisting of SfaD and GpgA (the Gβγ subunits) and the Gα subunits FadA and GanB, respectively. GTP-bound FadA and GanB stimulate vegetative growth via the cAMP PkaA pathway and repress asexual reproduction via brlA. The RGS proteins FlbA and RgsA hydrolyze the GTP bound to FadA and GanB, respectively, thereby repressing vegetative growth and promoting asexual development. The SfaD-GpgA dimer also stimulates vegetative growth. This is regulated by PhnA. (Adapted from ).
Paper: Development in Aspergillus. P. Krijgsheld, et al. Stud Mycol. 2013 Mar 15;74(1):1-29. PMC3563288, F5
Pathway figure: Signaling cascades resulting in vegetative growth or asexual reproduction in A
